(11E)-Tetradecenoyl-CoA (cpd04123) in ModelSEED biochemistry

formula C35H56N7O17P3S, charge -4, mass 972.0; SMILES CC/C=C/CCCCCCCCCC(=O)SCCNC(=O)CCNC(=O)[C@H](O)C(C)(C)COP(=O)([O-])OP(=O)([O-])OC[C@H]1O[C@@H](n2cnc3c(N)ncnc32)[C@H](O)[C@@H]1OP(=O)([O-])[O-]; InChIKey WFGNMSCJASVFQK-XNKJMYHLSA-J

Synonyms: (E)-tetradec-11-enoyl-CoA; (E)-11-Tetradecenoyl-CoA; (E)-11-tetradecenoyl-CoA; [5-[(6-amino-9H-purin-9-yl)]-4-hydroxy-2-[[hydroxy-[hydroxy-[3- hydroxy-2,2-dimethyl-3-[2-(2-tetradec-11- enoylsulfanylethylcarbamoyl)ethylcarbamoyl]propoxy]-phosphinoyl] oxy-phosphinoyl]oxymethyl]tetrahydrofuran-3-yl]oxyphosphonic acid

KEGG C06736; MetaCyc E-11-TETRADECENOYL-COA

Formed in:
- NADH + O2 + H+ + Myristoyl-CoA => 2 H2O + NAD + (11E)-Tetradecenoyl-CoA (rxn03631, EC 1.14.99.31)
- NADPH + O2 + H+ + Myristoyl-CoA => 2 H2O + NADP + (11E)-Tetradecenoyl-CoA (rxn04994, EC 1.14.99.31)
- O2 + H+ + Myristoyl-CoA + NADH-P-OR-NOP <=> 2 H2O + (11E)-Tetradecenoyl-CoA + NAD-P-OR-NOP (rxn17133, EC 1.14.99.31)
- O2 + 2 H+ + Myristoyl-CoA + 2 FERROCYTOCHROME-B5 <=> 2 H2O + (11E)-Tetradecenoyl-CoA + 2 FERRICYTOCHROME-B5 (rxn44460, EC 1.14.19.24)
Consumed in:
- 2 NADPH + 2 H+ + (11E)-Tetradecenoyl-CoA <=> 2 NADP + CoA + (11E)-tetradec-11-enol (rxn46476)
- O2 + 2 H+ + (11E)-Tetradecenoyl-CoA + 2 FERROCYTOCHROME-B5 <=> 2 H2O + 2 FERRICYTOCHROME-B5 + (9Z,11E)-tetradec-9,11-dienoyl-CoA (rxn47480)